IMP biosynthesis via de novo pathway in Limosilactobacillus reuteri subsp. reuteri (strain JCM 1112) (Lactobacillus reuteri)

Class: Purine metabolism

Sub-pathway: 5-amino-1-(5-phospho-D-ribosyl)imidazole from N(2)-formyl-N(1)-(5-phospho-D-ribosyl)glycinamide
Step 1 of 2: Phosphoribosylformylglycinamidine synthase subunit PurL, gene purL (LAR_0134), UniProt B2G5B8, EC 6.3.5.3
  N(2)-formyl-N(1)-(5-phospho-beta-D-ribosyl)glycinamide + L-glutamine + ATP + H2O = 2-formamido-N(1)-(5-O-phospho-beta-D-ribosyl)acetamidine + L-glutamate + ADP + phosphate + H(+) [RHEA:17129]
  Location: Cytoplasm
  Function: Part of the phosphoribosylformylglycinamidine synthase complex involved in the purines biosynthetic pathway. Catalyzes the ATP-dependent conversion of formylglycinamide ribonucleotide (FGAR) and glutamine to yield formylglycinamidine ribonucleotide (FGAM) and glutamate. The FGAM synthase complex is composed of three subunits. PurQ produces an ammonia molecule by converting glutamine to glutamate. PurL transfers the ammonia molecule to FGAR to form FGAM in an ATP-dependent manner. PurS interacts with PurQ and PurL and is thought to assist in the transfer of the ammonia molecule from PurQ to PurL.
  Evidence for the pathway: by sequence model
Step 1 of 2: Phosphoribosylformylglycinamidine synthase subunit PurQ, gene purQ (LAR_0133), UniProt B2G5B7, EC 6.3.5.3, 3.5.1.2
  N(2)-formyl-N(1)-(5-phospho-beta-D-ribosyl)glycinamide + L-glutamine + ATP + H2O = 2-formamido-N(1)-(5-O-phospho-beta-D-ribosyl)acetamidine + L-glutamate + ADP + phosphate + H(+) [RHEA:17129]
  L-glutamine + H2O = L-glutamate + NH4(+) [RHEA:15889]
  Location: Cytoplasm
  Evidence for the pathway: by sequence model
Step 2 of 2: Phosphoribosylformylglycinamidine cyclo-ligase, gene purM (LAR_0136), UniProt B2G5C0, EC 6.3.3.1
  2-formamido-N(1)-(5-O-phospho-beta-D-ribosyl)acetamidine + ATP = 5-amino-1-(5-phospho-beta-D-ribosyl)imidazole + ADP + phosphate + H(+) [RHEA:23032]
  Location: Cytoplasm
  Evidence for the pathway: by sequence model

Sub-pathway: 5-formamido-1-(5-phospho-D-ribosyl)imidazole-4-carboxamide from 5-amino-1-(5-phospho-D-ribosyl)imidazole-4-carboxamide (10-formyl THF route)
Step 1 of 1: Bifunctional purine biosynthesis protein PurH, gene purH (LAR_0138), UniProt B2G5C2, EC 2.1.2.3, 3.5.4.10
  (6R)-10-formyltetrahydrofolate + 5-amino-1-(5-phospho-beta-D-ribosyl)imidazole-4-carboxamide = 5-formamido-1-(5-phospho-D-ribosyl)imidazole-4-carboxamide + (6S)-5,6,7,8-tetrahydrofolate [RHEA:22192]
  IMP + H2O = 5-formamido-1-(5-phospho-D-ribosyl)imidazole-4-carboxamide [RHEA:18445]
  Evidence for the pathway: by sequence model

Sub-pathway: IMP from 5-formamido-1-(5-phospho-D-ribosyl)imidazole-4-carboxamide
Step 1 of 1: Bifunctional purine biosynthesis protein PurH, gene purH (LAR_0138), UniProt B2G5C2, EC 2.1.2.3, 3.5.4.10
  (6R)-10-formyltetrahydrofolate + 5-amino-1-(5-phospho-beta-D-ribosyl)imidazole-4-carboxamide = 5-formamido-1-(5-phospho-D-ribosyl)imidazole-4-carboxamide + (6S)-5,6,7,8-tetrahydrofolate [RHEA:22192]
  IMP + H2O = 5-formamido-1-(5-phospho-D-ribosyl)imidazole-4-carboxamide [RHEA:18445]
  Evidence for the pathway: by sequence model
